Relations of Homo sapiens RTN4 in PhosphoSitePlus, through Pathway Commons

RTN4 has its phosphorylation controlled by FYN [PMID 16979591]; MAPKAPK2 [PMID 16095439].